D-tagatose 6-phosphate degradation in Staphylococcus aureus (strain bovine RF122 / ET3-1)

Class: Carbohydrate metabolism

Sub-pathway: D-glyceraldehyde 3-phosphate and glycerone phosphate from D-tagatose 6-phosphate
Step 1 of 2: Tagatose-6-phosphate kinase, gene lacC (SAB2074c), UniProt Q2YYJ5, EC 2.7.1.144
  D-tagatofuranose 6-phosphate + ATP = D-tagatofuranose 1,6-bisphosphate + ADP + H(+) [RHEA:12420]
  Evidence for the pathway: by sequence model
Step 2 of 2: Tagatose 1,6-diphosphate aldolase, gene lacD (SAB2073c), UniProt Q2YYJ6, EC 4.1.2.40
  D-tagatofuranose 1,6-bisphosphate = D-glyceraldehyde 3-phosphate + dihydroxyacetone phosphate [RHEA:22948]
  Evidence for the pathway: by sequence model
